MSH3
Organism: Homo sapiens
Identifier: P20585
Protein name: DNA mismatch repair protein Msh3

Regulation collected from pathway and interaction resources:
1. ATM (Serine-protein kinase ATM) acts on MSH3 [SPIKE; PMID 17525332]
2. AR (Androgen receptor) regulates transcription of MSH3 [HTRIdb; PMID 20610535]
3. E2F4 (Transcription factor E2F4) regulates transcription of MSH3 [HTRIdb; PMID 17531812]
4. FOXP3 (Forkhead box protein P3) regulates transcription of MSH3 [HTRIdb; PMID 20554955]
5. hsa-miR-145 targets the mRNA of MSH3 [miRTarBase; PMID 26852750]
6. hsa-miR-326 targets the mRNA of MSH3 [miRTarBase; PMID 19883630]
7. hsa-miR-7-5p targets the mRNA of MSH3 [miRTarBase; PMID 26108539]
8. Small molecules without a cited paper, each acts on MSH3: 126941 [CancerDrugsDB]
9. Binding partners, no direction known: MSH2 [BioGRID, DIP, HINT, HPRD, IntAct, SPIKE; PMID 8805365, 16025128, 19377479, 22179786, 10029069, 33961781, 34591612, 8942985, 9774676, 17145710]; PCNA [ELM, HINT, HPRD, HuRI, IntAct, Lit-BM-17, SPIKE; PMID 11005803, 11274057, 12171929, 25416956, 32296183, 18157157]

Intercellular roles and location: intracellular